Pathway figure: Review of Bioeffects of Static Magnetic Fields on the Oral Tissue-Derived Cells and Its Application in Regenerative Medicine
Paper: The Review of Bioeffects of Static Magnetic Fields on the Oral Tissue-Derived Cells and Its Application in Regenerative Medicine. Wei-Zhen Lew, et al. Cells. 2021 Oct;10(10):2662. PMC8534790, F5
Candidate Homo sapiens genes, from OCR of the figure and alias matching: PDE1C, CTNNB1, RUNX2, COL1A1, NFATC1, 100187907
Candidate Mus musculus genes, from OCR of the figure and alias matching: Pde1c, alp, Ctnnb1, Runx2, Col1a1, Nfatc1

Caption: Relevant signaling cascades for bone-related cells when stimulated by SMFs. (a) The differentiation promoting effect of osteoblast-like MG-63 cell by 0.4 T SMF is correlated to a calcium-activated calmodulin signaling pathway []. Increasing of the intracellular calcium ions concentration activates CaM and PDE1C, which further suppresses cAMP activity and decreases cell growth. Calcium ions act as a second messenger that induces subsequent signaling cascades and finally oseoblastogenesis; (b) The Wnt/β-catenin-p38 and JNK MAPKs-NF-κB signaling pathways were activated under SMF to stimulate osteoblastic differentiation []; (c) Direct effects of SMF on osteoclastogenic inhibition in macrophages []. SMF and the condition medium from SMF-treated osteoblasts suppressed RANK/RANKL and c-Fms/M-CSF signaling transduction, thus reducing TRAP activity and osteoclastogenesis. Abbreviations: GPCR = G-protein-coupled receptor; PLC = Phospgolopase C; IP3 = Inositol trisphosphate; ER = endoplasmic reticulum; cAMP = Cyclic adenosine monophosphate; CAM = Calmodulin; PDE1C = Phosphodiesterase 1C; LRP5/6 = low-density lipoprotein receptor-related protein 5 and 6; GSK3 = Glycogen synthase kinase 3; MAPK = Mitogen-activated protein kinase; NF-κB = nuclear factor kappa-light-chain-enhancer of activated B cells; Runt-related transcription factor 2; OSX = Osterix; COL1A1 = Collagen type I alpha 1 chain; ALP = Alkaline phosphatase; BSP2 = Bone sialoprotein 2; OCN = Osteocalcin; OPN = Osteopontin; M-CSF = Macrophage colony-stimulating factor; c-Fms = Colony-stimulating factor-1 receptor; RANK = Receptor activator of nuclear factor kappa-light-chain-enhancer of activated B cells; RANKL = RANK ligand; Akt = a serine/threonine protein kinase; GSK3β = Glycogen synthase kinase 3 beta; NFATc1 = Nuclear factor of activated T cells 1; TRAP = Tartrate-resistant acid phosphatase.
